Organism: Homo sapiens

Complexes listed under this subunit:
1. [this subunit] x2 [PDB; PDB:6x5h, PDB:6x5t, PDB:6vle, PDB:6vld, PDB:6x5u, PDB:6x5r, PDB:6tkv, PDB:6x5s]

Subunit: FUT8